luteolin glycosides biosynthesis

Organisms with evidence: Citrus maxima, Petroselinum crispum, Secale cereale
Source: PlantCyc 17.0

Steps:
1. UDP-α-D-glucose + luteolin => luteolin 7-O-β-D-glucoside + UDP (EC 2.4.1.81; FLAVONE-7-O-BETA-GLUCOSYLTRANSFERASE-RXN)
   enzyme: luteolin 7-O-β-glucosyltransferase [Petroselinum crispum], gene not recorded
2. luteolin 7-O-β-D-glucoside + UDP-α-D-glucose => luteolin-7-O-gentiobioside + UDP + H+ (EC 2.4.1; RXN-13801)
   enzyme: luteolin-7-O-glucoside 1,6-glucosyltransferase [Catharanthus roseus], gene not recorded (protein curcumin glucoside 1,6-glucosyltransferase); activated by (-)-methyl jasmonate; evidence: PMID 17940060. Note: A UDP-α-D-glucose dependent curcumin glucoside 1,6-glucosyltransferase (UCGGT) was identified, purified and catalytically characterized from methyl jasmonate treated cultured cells of Catharanthus roseus. The UCGGT transferred β-D-glucose with strict regioselectivity (1->6) to various flavonoid glucosides, hence biosynthesizing the respective gentioside derivatives. When curcumin monoglucoside was provided as substrate UCGGT was able to catalyze the in vitro formation of curcumin 4'-O-β-D-gentiobioside. In the case of curcumin diglucoside as substrate UCGGT catalyzed the sequential, regioselective 1->6 addition of β-D-glucose to the 4'-positioned glucose (A-ring) and the 4"-positioned glucose (B-ring) forming curcumin 4'-O-β-D-gentiobiosyl 4''-O-β-D-glucoside and curcumin 4',4''-O-β-D-digentiobioside, respectively. In addition, UCGGT catalyzed the corresponding gentiobioside formation of flavonol and flavone glucosides. The preferred activated sugar donor for the curcumin glucoside 1,6-glucosyltransferase was UDP-α-D-glucose but the enzyme also exhibited a relative activity of 26% towards UDP-α-D-galactose.
   enzyme: luteolin-7-O-glucoside 1,6-glucosyltransferase [Catharanthus roseus], encoded by UGT3; activated by (-)-methyl jasmonate; evidence: PMID 19561332. Note: The cDNA encoding a flavonoid glucoside 1,6-glucosyltransferase was identified from a cDNA library of methyl jasmonate induced Catharanthus roseus cultured cells. The cDNA was expressed in Escherichia coli, purified and characterized with regard to molecular function and catalytic properties. The flavonoid glucoside 1,6-glucosyltransferase (UGT3) was able to catalyze the sequential sugar chain elongation of quercetin-3-glucoside to yield, over time, quercetin-3-gentiobioside, quercetin-3-gentiotrioside and quercetin-3-gentiotetraside. UGT3 only exhibited activity with β-D-glucose and catalyzed the 1,6-addition of β-D-glucose to another β-D-glucose molecule, hence forming gentiosides of varying length. The enzyme did not work on aglycones but accepted a broader spectrum of glucosylated phenolics including flavonole, flavone, isoflavone, polyketide and lignans. It appears that with regard to turnover efficiency (Kcat) the number of hydroxyl groups on ring B influences the enzyme activity. The glucosidic conversion of flavonoids with single 4'-OH groups on the B-ring was more efficient than with flavonoids possessing multiple hydroxyl groups. These results indicate that UGT3 recognizes both aglycone and glycone structure of potential substrates. A homology-based model structure of UGT3 docked with quercetin-3-glucoside and β-D-glucose indicated the importance of His125 and Asn206 for providing a wide enough pocket for the flavonoid glucosides to bind. His125 was also involved in the acceptor stabilization in the active center. UGT3 transcripts were only detected in leaves of Catharanthus roseus. The in vivo function of UGT3 as flavonoid glucosyltransferase remains to be shown as flavonoid gentiosides have not yet been reported from Catharanthus indicating another or additional function of the glucosyltransferase in xenobitics detoxification.
3. luteolin 7-O-β-D-glucoside + UDP-β-L-rhamnose => H+ + UDP + luteolin 7-O-neohesperidoside (EC 2.4.1.236; RXN-5004)
   enzyme: luteolin-7-O-glucoside 2"-O-β-L-rhamnosyltransferase [Citrus maxima], gene not recorded. Note: The rhamnosyltransferase purified from young pummelo leaves has been shown to catalyze of the bitter flavanone-glucosides, naringin and neohesperidin. Although the enzyme could ramnosylate both flavanone-7- O-glucosides as well as the flavone-7- O-glucosides no rhamnosylation occurred when flavanones with glucose attached through the C-5 hydroxyl position used. Further the enzyme utilized only UDP-Rha among the UDP-sugars tested.
   follows step 1

Genes (1): UGT3

Identifier: PWY-6239
Pathway class: Flavone Biosynthesis
Linked pathways: luteolin -> luteolin biosynthesis
Expected taxonomic range: Viridiplantae
References: PMID 14509339, 5058406, 16137727, 11130659, 10924197, 11402179, 15543940, 16732514, 17977562

Summary:
Flavonoids are widely distributed in the plant kingdom. Flavonoids are a highly diverse class of plant secondary metabolites (with about 9000 compounds identified so far [PMID 16137727]) synthesized by the phenylpropanoid pathway. They are classified into flavonols, flavones, isoflavones etc. based on their structures and chemical modifications. Flavonoids serve as pigments (red and purple anthocyanin pigments), act as signals for pollinators and other organisms, participate in plant hormone signaling, facilitate pollen-tube growth, protect plants from UV-B radiation, and function as phytoalexins [PMID 11130659], [PMID 10924197], [PMID 11402179]. Flavone and flavonol O-glycosides make up one of the largest classes of flavonoid constituents with over 2000 known structures. Although glucose and rhamnose are the most frequent O-glycoside conjugates found on flavones and flavonols, the presence of arabinose, xylose, and glucuronic acid has also been reported. Luteolin is one of the more common flavones and luteolin glycosides are often found in plants. Several potential functions have been ascribed to luteolin and its glycosides. In humans these compounds have anti-oxidant [PMID 15543940], [PMID 16732514], and anti-inflammatory activities [PMID 17977562].
